RHEA:36531: (13Z)-docosenoyl-CoA + malonyl-CoA + H(+) = 3-oxo-(15Z)-tetracosenoyl-CoA + CO2 + CoA

Participants:
- (13Z)-docosenoyl-CoA [erucoyl-CoA(4−)]: CHEBI:74068; formula C43H72N7O17P3S, charge -4; SMILES CCCCCCCC/C=C\CCCCCCCCCCCC(=O)SCCNC(=O)CCNC(=O)[C@H](O)C(C)(C)COP(=O)([O-])OP(=O)([O-])OC[C@H]1O[C@@H](n2cnc3c(N)ncnc32)[C@H](O)[C@@H]1OP(=O)([O-])[O-]
- malonyl-CoA [malonyl-CoA(5−)]: CHEBI:57384; formula C24H33N7O19P3S, charge -5; SMILES CC(C)(COP(=O)([O-])OP(=O)([O-])OC[C@H]1O[C@@H](n2cnc3c(N)ncnc32)[C@H](O)[C@@H]1OP(=O)([O-])[O-])[C@@H](O)C(=O)NCCC(=O)NCCSC(=O)CC(=O)[O-]
- H(+) [hydron]: CHEBI:15378; formula H, charge 1; SMILES [H+]
- 3-oxo-(15Z)-tetracosenoyl-CoA [(15Z)-3-oxotetracosenoyl-CoA(4−)]: CHEBI:74071; formula C45H74N7O18P3S, charge -4; SMILES CCCCCCCC/C=C\CCCCCCCCCCCC(=O)CC(=O)SCCNC(=O)CCNC(=O)[C@H](O)C(C)(C)COP(=O)([O-])OP(=O)([O-])OC[C@H]1O[C@@H](n2cnc3c(N)ncnc32)[C@H](O)[C@@H]1OP(=O)([O-])[O-]
- CO2 [carbon dioxide]: CHEBI:16526; formula CO2, charge 0; SMILES O=C=O
- CoA [coenzyme A(4−)]: CHEBI:57287; formula C21H32N7O16P3S, charge -4; SMILES CC(C)(COP(=O)([O-])OP(=O)([O-])OC[C@H]1O[C@@H](n2cnc3c(N)ncnc32)[C@H](O)[C@@H]1OP(=O)([O-])[O-])[C@@H](O)C(=O)NCCC(=O)NCCS
Reaction SMILES (left to right): CCCCCCCC/C=C\CCCCCCCCCCCC(=O)SCCNC(=O)CCNC(=O)[C@H](O)C(C)(C)COP(=O)([O-])OP(=O)([O-])OC[C@H]1O[C@@H](N2C=NC3=C2N=CN=C3N)[C@H](O)[C@@H]1OP(=O)([O-])[O-].CC(C)(COP(=O)([O-])OP(=O)([O-])OC[C@H]1O[C@@H](N2C=NC3=C2N=CN=C3N)[C@H](O)[C@@H]1OP(=O)([O-])[O-])[C@@H](O)C(=O)NCCC(=O)NCCSC(=O)CC(=O)[O-].[H+]>>CCCCCCCC/C=C\CCCCCCCCCCCC(=O)CC(=O)SCCNC(=O)CCNC(=O)[C@H](O)C(C)(C)COP(=O)([O-])OP(=O)([O-])OC[C@H]1O[C@@H](N2C=NC3=C2N=CN=C3N)[C@H](O)[C@@H]1OP(=O)([O-])[O-].O=C=O.CC(C)(COP(=O)([O-])OP(=O)([O-])OC[C@H]1O[C@@H](N2C=NC3=C2N=CN=C3N)[C@H](O)[C@@H]1OP(=O)([O-])[O-])[C@@H](O)C(=O)NCCC(=O)NCCS
Status: approved, chemically balanced.
Gene Ontology function: GO:0009922 fatty acid elongase activity
Specific form of: a very-long-chain acyl-CoA + malonyl-CoA + H(+) = a very-long-chain 3-oxoacyl-CoA + CO2 + CoA (RHEA:32727)

Enzymes curated in Swiss-Prot (2 proteins, 2 organisms):
- Homo sapiens (Human): ELOVL1, Very long chain fatty acid elongase 1 (Q9BW60; physiological direction left-to-right; experimental; PMID:20937905)
- Mus musculus (Mouse): Elovl1, Very long chain fatty acid elongase 1 (Q9JLJ5; by similarity)

Literature: PMID:20937905
